DAXX-DNMT1-DMAP1 complex

Organism: Homo sapiens

Subunits:
Death domain-associated protein 6 (DAXX, UniProt Q9UER7). Transcription corepressor known to repress transcriptional potential of several sumoylated transcription factors. Down-regulates basal and activated transcription. Its transcription repressor activity is modulated by recruiting it to subnuclear compartments like the nucleolus or PML/POD/ND10 nuclear bodies through interactions with MCSR1 and PML, respectively. Seems to regulate transcription in PML/POD/ND10 nuclear bodies together with PML and may influence TNFRSF6-dependent apoptosis thereby. Inhibits transcriptional activatiopn of PAX3 and ETS1 through direct protein-protein interactions. Modulates PAX5 activity; the function seems to involve CREBBP. Acts as an adapter protein in a MDM2-DAXX-USP7 complex by regulating the RING-finger E3 ligase MDM2 ubiquitination activity. Under non-stress condition, in association with the deubiquitinating USP7, prevents MDM2 self-ubiquitination and enhances the intrinsic E3 ligase activity of MDM2 towards TP53, thereby promoting TP53 ubiquitination and subsequent proteasomal degradation. Upon DNA damage, its association with MDM2 and USP7 is disrupted, resulting in increased MDM2 autoubiquitination and consequently, MDM2 degradation, which leads to TP53 stabilization. Acts as histone chaperone that facilitates deposition of histone H3.3. Acts as targeting component of the chromatin remodeling complex ATRX:DAXX which has ATP-dependent DNA translocase activity and catalyzes the replication-independent deposition of histone H3.3 in pericentric DNA repeats outside S-phase and telomeres, and the in vitro remodeling of H3.3-containing nucleosomes. Does not affect the ATPase activity of ATRX but alleviates its transcription repression activity. Upopn neuronal activation asociates with regulatory elements of selected immediate early genes where it promotes deposition of histone H3.3 which may be linked to transcriptional induction of these genes. Required for the recruitment of histone H3.3:H4 dimers to PML-nuclear bodies (PML-NBs); the process is independent of ATRX and facilitated by ASF1A; PML-NBs are suggested to function as regulatory sites for the incorporation of newly synthesized histone H3.3 into chromatin. In case of overexpression of centromeric histone variant CENPA (as found in various tumors) is involved in its mislocalization to chromosomes; the ectopic localization involves a heterotypic tetramer containing CENPA, and histones H3.3 and H4 and decreases binding of CTCF to chromatin. Proposed to mediate activation of the JNK pathway and apoptosis via MAP3K5 in response to signaling from TNFRSF6 and TGFBR2. Interaction with HSPB1/HSP27 may prevent interaction with TNFRSF6 and MAP3K5 and block DAXX-mediated apoptosis. In contrast, in lymphoid cells JNC activation and TNFRSF6-mediated apoptosis may not involve DAXX. Shows restriction activity towards human cytomegalovirus (HCMV).
DNA methyltransferase 1-associated protein 1 (DMAP1, UniProt Q9NPF5). Involved in transcription repression and activation. Its interaction with HDAC2 may provide a mechanism for histone deacetylation in heterochromatin following replication of DNA at late firing origins. Can also repress transcription independently of histone deacetylase activity. May specifically potentiate DAXX-mediated repression of glucocorticoid receptor-dependent transcription. Component of the NuA4 histone acetyltransferase (HAT) complex which is involved in transcriptional activation of select genes principally by acetylation of nucleosomal histones H4 and H2A. This modification may both alter nucleosome - DNA interactions and promote interaction of the modified histones with other proteins which positively regulate transcription. This complex may be required for the activation of transcriptional programs associated with oncogene and proto-oncogene mediated growth induction, tumor suppressor mediated growth arrest and replicative senescence, apoptosis, and DNA repair. NuA4 may also play a direct role in DNA repair when recruited to sites of DNA damage. Participates in the nuclear localization of URI1 and increases its transcriptional corepressor activity.
DNA (cytosine-5)-methyltransferase 1 (DNMT1, UniProt P26358), EC 2.1.1.37. Methylates CpG residues. Preferentially methylates hemimethylated DNA. Associates with DNA replication sites in S phase maintaining the methylation pattern in the newly synthesized strand, that is essential for epigenetic inheritance. Associates with chromatin during G2 and M phases to maintain DNA methylation independently of replication. It is responsible for maintaining methylation patterns established in development. DNA methylation is coordinated with methylation of histones. Mediates transcriptional repression by direct binding to HDAC2. In association with DNMT3B and via the recruitment of CTCFL/BORIS, involved in activation of BAG1 gene expression by modulating dimethylation of promoter histone H3 at H3K4 and H3K9.